A lipid-related gene of Mus musculus (LIPID MAPS Proteome Database).

EC Number: 1.14.19.-
Function: Component of a lipid metabolic pathway that catalyzes biosynthesis of highly unsaturated fatty acids (HUFA) from precursor essential polyunsaturated fatty acids (PUFA) linoleic acid (LA) (18:2n-6) and alpha-linolenic acid (ALA) (18:3n-3). Catalyzes the first and rate limiting step in this pathway which is the desaturation of LA (18:2n-6) and ALA (18:3n-3) into gamma- linoleic acid (GLA) (18:3n-6) and stearidonic acid (18:4n-3) respectively and other desaturation steps. Highly unsaturated fatty acids (HUFA) play pivotal roles in many biological functions (By similarity). {ECO:0000250}.
Induction: Induced by dietary PUFA-deficient diet. Induced by a fat-free diet and by a diet containing triolein (18:1n-9) as the only fat source. Down-regulated in liver by dietary PUFA. {ECO:0000269 PubMed:11792729, ECO:0000269 PubMed:9867867}.
Pathway: Lipid metabolism; polyunsaturated fatty acid biosynthesis.
Similarity: Belongs to the fatty acid desaturase family. {ECO:0000305}.
Similarity: Contains 1 cytochrome b5 heme-binding domain. {ECO:0000255 PROSITE-ProRule:PRU00279}.
Subcellular Location: Endoplasmic reticulum membrane {ECO:0000305}; Multi-pass membrane protein {ECO:0000305}.
Tissue Specificity: Highly expressed in the adrenal gland, liver, brain, and testis, tissues where lipogenesis and steroidogenesis are active. Also detected in lung, heart, and skeletal muscle. {ECO:0000269 PubMed:11792729, ECO:0000269 PubMed:9867867}.
KEGG pathways: PPAR signaling pathway
GO function: heme binding (IEA); iron ion binding (IEA); stearoyl-CoA 9-desaturase activity (IDA)
GO process: unsaturated fatty acid biosynthetic process (IEA)
GO component: endoplasmic reticulum (IEA); integral component of membrane (IEA); membrane (TAS)
Domains: Cytochrome b5-like heme/steroid binding domain; Fatty acid desaturase, type 1; Fatty acid/sphingolipid desaturase

Together, these records describe Fads2, fatty acid desaturase 2 (Mus musculus).